Caption: Synthesis of 1,2,3-triazole-fused spirochromenes 13.
Paper: Synthesis of Biologically Relevant 1,2,3- and 1,3,4-Triazoles: From Classical Pathway to Green Chemistry. Lori Gonnet, et al. Molecules. 2021 Sep;26(18):5667. PMC8464795, SF3
Pathway figure: Synthesis of Biologically Relevant 1,2,3- and 1,3,4-Triazoles: From Classical Pathway to Green Chemistry
